Pathway figure: Renal-protective effect of thalidomide in streptozotocin-induced diabetic rats through anti-inflammatory pathway.
Paper: Renal-protective effect of thalidomide in streptozotocin-induced diabetic rats through anti-inflammatory pathway. Hongxia Zhang, et al. Drug Des Devel Ther. 2018;12:89-98. PMC5765978, Figure 7
Automatic matches of the figure's words to Homo sapiens gene names (unchecked): PRKAG1, PRKAG2, SMAD3, PRKAG3, PRKAA2, PRKAB2, NFKB1, PRKAA1, CCL2, PRKAB1, TGFB1

Caption: Schematic representation of the proposed mechanism by which thalidomide reduces ECM accumulation through the activation of AMPKα and suppression of NF-κB/MCP-1 and TGF-β1/Smad3 signaling pathways.Abbreviations: AMPKα, AMP-activated protein kinase α; ECM, extracellular matrix; MCP-1, monocyte chemoattractant protein-1; NF-κB, nuclear factor-κB; TGF-β1, transforming growth factor β1.
